Frontotemporal Dementia/Amyotrophic Lateral Sclerosis (FTD/ALS) and Parkinson’s disease (PD)-Associated Genes Converge on the Lysosome
Lysosomal Dysfunction at the Centre of Parkinson’s Disease and Frontotemporal Dementia/Amyotrophic Lateral Sclerosis. Rebecca L. Wallings, et al. Trends Neurosci. ;42(12):899-912. PMC6931156, F2

Recent findings provide evidence for a role of both PD and FTD/ALS-associated genes in multiple aspects of lysosome biology, including (A) regulation of lysosomal pH, (B) lysosomal calcium release, (C) mitophagy and selective autophagy, (D) protein quality control and macroautophagy, (E) the endolysosomal pathway, and (F) trans-Golgi-lysosome trafficking. Blue boxes, PD; green boxes, FTD/ALS. Abbreviations: APh, autophagosome; C9ORF72, chromosome 9 open reading frame 72; CHCHD2/10, coiled-coil-helix-coiled-coil-helix domain containing 2/10; CHMP2B, charged multivesicular body protein 2B; EE, early endosomes; FUS, fused in sarcoma; LE, late endosomes; LRRK2, Leucine-rich repeat kinase 2; MVB, multivesicular body; Ph, phagophore; SNCA, α-synuclein; TDP-43, Tar DNA-binding protein 43; VCP, vasolin-containing protein.

Possible Homo sapiens genes, matched automatically to the figure's text: LRRK2, SNCA, GRN, C9orf72, TMEM175, SYT11, TMEM106B, CHCHD2, CHCHD10, PINK1, CHMP2B, TMEM230, OPTN, TBK1, FUS, PFN1, SOD1
